Pathway: thiamine diphosphate biosynthesis
Organism: Paramagnetospirillum magneticum (strain ATCC 700264 / AMB-1) (Magnetospirillum magneticum)

Class: Cofactor biosynthesis

Member: Phosphomethylpyrimidine synthase, gene thiC (amb0221), UniProt Q2WAV0, EC 4.1.99.17
  5-amino-1-(5-phospho-beta-D-ribosyl)imidazole + S-adenosyl-L-methionine = 4-amino-2-methyl-5-(phosphooxymethyl)pyrimidine + CO + 5'-deoxyadenosine + formate + L-methionine + 3 H(+) [RHEA:24840]
  Cofactors: [4Fe-4S] cluster
  Function: Catalyzes the synthesis of the hydroxymethylpyrimidine phosphate (HMP-P) moiety of thiamine from aminoimidazole ribotide (AIR) in a radical S-adenosyl-L-methionine (SAM)-dependent reaction.
  Evidence for the pathway: by sequence model
Member: Thiazole synthase, gene thiG (amb2702), UniProt Q2W3R9, EC 2.8.1.10
  [ThiS sulfur-carrier protein]-C-terminal-Gly-aminoethanethioate + 2-iminoacetate + 1-deoxy-D-xylulose 5-phosphate = [ThiS sulfur-carrier protein]-C-terminal Gly-Gly + 2-[(2R,5Z)-2-carboxy-4-methylthiazol-5(2H)-ylidene]ethyl phosphate + 2 H2O + H(+) [RHEA:26297]
  Location: Cytoplasm
  Evidence for the pathway: by sequence model
